# NagC regulon

Organism: Klebsiella pneumoniae subsp. pneumoniae MGH 78578
Source: RegPrecise 3
Regulator type: Transcription factor
Regulation mode: repressor (activator)
Size: 10 genes in 4 operons
Method: comparative genomics reconstruction; positions are relative to the first gene's start codon

Regulated operons:
Operon nagB-nagA-nagC-nagD
  Sites: ATTAATTCGTATCGCAAATTAAA at -214 (score 6); CTTATTTTATCATTCAAAAAATC at -120 (score 4.6)
  nagB (KPN_00699): Glucosamine-6-phosphate deaminase (EC 3.5.99.6)
  nagA (KPN_00698): N-acetylglucosamine-6-phosphate deacetylase (EC 3.5.1.25)
  nagC (KPN_00697): N-acetylglucosamine-6P-responsive transcriptional repressor NagC, ROK family
  nagD (KPN_00696): Phosphatase NagD predicted to act in N-acetylglucosamine utilization subsystem
Operon glmU-glmS
  Site: CTTTATTCAGGTGGCGAAAAAAC at -248 (score 4.7)
  glmU (KPN_04135): N-acetylglucosamine-1-phosphate uridyltransferase (EC 2.7.7.23) / Glucosamine-1-phosphate N-acetyltransferase (EC 2.3.1.157)
  glmS (KPN_04134): Glucosamine--fructose-6-phosphate aminotransferase [isomerizing] (EC 2.6.1.16)
Operon nagE
  Site: TTTAATTTGCGATACGAATTAAT at -123 (score 6)
  nagE (KPN_00700): PTS system, N-acetylglucosamine-specific IIABC component
Operon manX-manY-manZ
  Sites: TATTTTTTGCGCTGCAAAATTAT at -203 (score 5); ATTTTTTCACTGTCTAAAATAAT at -138 (score 5.2)
  manX (KPN_02333): PTS system, mannose-specific IIAB component
  manY (KPN_02334): PTS system, mannose-specific IIc component
  manZ (KPN_02335): PTS system, mannose-specific IID component

Biological process: N-acetylglucosamine utilization
Effector: N-acetylglucosamine-6-phosphate
Regulator family: ROK
Regulator locus tag: KPN_00697
Regulog: NagC - Enterobacteriales
